 4-acetamido-4,6-dideoxy-D-galactose transferase (4-alpha-L-fucosyltransferase, wecF, UniProt P56258)

Organism: Escherichia coli K-12
EC: 2.4.1.325

Function
Involved in fucosyltransferase activity. Catalyzes the synthesis of Und-PP-GlcNAc-ManNAcA-Fuc4NAc (Lipid III), the third lipid-linked intermediate involved in ECA synthesis.

Reactions catalysed
Undecaprenyl N-acetyl-glucosaminyl-N-acetyl-mannosaminuronate pyrophosphate + TDP-Fuc4NAc => Hydrogen Ion + dTDP + Undecaprenyl N-acetyl-glucosaminyl-N-acetyl-mannosaminuronate-4-acetamido-4,6-dideoxy-D-galactose pyrophosphate
Undecaprenyl N-acetyl-glucosaminyl-N-acetyl-mannosaminuronate pyrophosphate + dTDP-4-acetamido-4,6-dideoxy-D-galactose => Undecaprenyl N-acetyl-glucosaminyl-N-acetyl-mannosaminuronate-4-acetamido-4,6-dideoxy-D-galactose pyrophosphate + dTDP + Hydrogen Ion